Organism: Homo sapiens

Regulation collected from pathway and interaction resources:
AR (Androgen receptor) regulates transcription of [this gene product] [HTRIdb; PMID 20610535]
Binding partners, no direction known: TFIP11 [HuRI, IntAct; PMID 32296183]

Intercellular roles and location: intracellular

Target: LCA5
Identifier: Q86VQ0
Protein name: Lebercilin